MC-LR promotes the occurrence of ferroptosis
Unraveling the Role of Microcystin-LR in Ferroptosis and Sepsis Pathogenesis: A Comprehensive Review. Honglian Ying, et al. Biomolecules. 2025 Jul;15(7). PMC12292872, F2

MC-LR promotes the occurrence of ferroptosis. After entering cells via OATP, MC-LR inhibits PP1 and PP2A, suppresses GPX4 activity through the Erk/MAPK pathway, and also impairs the antioxidant system. This damages the endoplasmic reticulum and mitochondria, exacerbating lipid peroxidation and iron accumulation, ultimately leading to ferroptosis

Candidate Homo sapiens genes, from OCR of the figure and alias matching: PPA1, NPY4R, NPY4R2, PTPA, SOD1, SOD2, SOD3, CAT, CRAT, MAPK1, MAPK3, MAPK11, MAPK12, MAPK13, MAPK14, MAPK8, MAPK9, MAPK10, EPHB2, GPX4
